CHM: pathway-derived functional interactions
Reactome functional interaction network. Organism: Homo sapiens.

CHM is acted on by [catalysis] ALS2, ALS2CL, ANKRD27, CCZ1B, DENND1A, DENND1B, DENND1C, DENND2A, DENND3, DENND4A, DENND4B, DENND4C, DENND5A, DENND5B, DENND6A, DENND6B, GAPVD1, HPS1, HPS4, MADD, MON1A, RAB3GAP1, RAB3GAP2, RAB3IL1, RAB3IP, RABGEF1, RGP1, RIC1, RIN1, RIN2, RIN3, SBF1, SBF2, TRAPPC1, TRAPPC10, TRAPPC11, TRAPPC12, TRAPPC13, TRAPPC2L, TRAPPC3, TRAPPC4, TRAPPC5, TRAPPC6A, TRAPPC6B, TRAPPC8, TRAPPC9, YWHAE.
CHM is functionally linked, without direction, to [same complex, shared input] RAB11A, RAB11B, RAB13, RAB1A, RAB1B, RAB2A, RAB38, RAB3A, RAB5A, RAB8A, RABGGTA, RABGGTB.
CHM is functionally linked, without direction, to [same complex] RAB10, RAB12, RAB14, RAB18, RAB21, RAB27A, RAB31, RAB32, RAB35, RAB39A, RAB6A, RAB7A, RAB9A.
CHM is functionally linked, without direction, to [same reaction] TRAPPC2B.